Pathway figure: Lipid metabolic pathway analysis of the identified differential lipid species
Paper: Antihypertensive activity of oleanolic acid is mediated via downregulation of secretory phospholipase A2 and fatty acid synthase in spontaneously hypertensive rats. Shiming Zhang, et al. Int J Mol Med. 2020 Dec;46(6):2019-2034. PMC7595669, Figure 7
Possible Homo sapiens genes, matched automatically to the figure's text: TG, PC, FAS

Caption: Lipid metabolic pathway analysis of the identified differential lipid species. (A) Analysis of liver lipid metabolic pathways of the identified differential lipid species in SH rats upon treatment with oleanolic acid. The pathways are numbered as follows: 1, sphingolipid metabolism; 2, glycerophospholipid metabolism; 3, glycerolipid metabolism; and 4, linoleic acid metabolism; 5, α-linolenic acid metabolism; 6, glycosylphosphatidylinositol-anchor biosynthesis; 7, phosphatidylinositol signaling system; 8, arachidonic acid metabolism. (B) Quantitative enrichment analysis performed using metabolite set enrichment analysis. (C) Lipid metabolic changes in the development of hypertension. Upregulated metabolites are shown in red, whereas metabolites shown in blue represent downregulated metabolites in the SH group compared with in the NC group (n=10/group). The treatment with OA (OA group) reversed both the up- and down- regulated lipid species. NC, normal control; SH, spontaneously hypertensive; LacCer, lactosylceramide; TriCer, trihexosylceramide; GluCer, glucosylceramide; SM, sphingomyelin; PC, phosphatidylcholine; PE, phosphatidylethanolamine; PA, phosphatidic acid; PG, phosphatidylglycerol; PS, phosphatidylserine; lysoPC, lysophosphatidylcholine; lysoPE, lysophosphatidylethanolamine; CMP-PA, cytidine monophosphate-phosphatidic acid; CL, cardiolipin; DG, diglyceride; TG, triglyceride; LDL, low-density lipoprotein; sPLA2, secretory phospholipase A2; FAS, fatty acid synthase.
